Organism: Escherichia coli K-12 MG1655
EC: 2.3.1.266, 2.3.1.-
Location: Cytoplasm
General function: Involved in N-acetyltransferase activity
Specific function: This enzyme acetylates the N-terminal alanine of ribosomal protein S18

Reactions:
Acetyl-CoA + Ribosomal-protein L-alanine <=> Coenzyme A + Ribosomal-protein N-acetyl-L-alanine

Metabolites:
Acetyl-CoA

Gene Ontology:
Function: acetyltransferase activity; acyltransferase activity; catalytic activity; N-acetyltransferase activity; transferase activity; transferase activity, transferring acyl groups; transferase activity, transferring acyl groups other than amino-acyl groups
Process: macromolecule metabolic process; macromolecule modification; metabolic process; N-terminal protein amino acid acetylation; protein amino acid acetylation; protein amino acid acylation; protein modification process

References:
PMID 9278503, PMID 7610040, PMID 8366044, PMID 16738553, PMID 2828880

Protein: Ribosomal-protein-alanine acetyltransferase (rimI, b4373, UniProt P0A944); also called Acetylating enzyme for N-terminal of ribosomal protein S18